Glycolysis in Anas platyrhynchos (Mallard) (Anas boschas)

Class: Carbohydrate degradation

Sub-pathway: pyruvate from D-glyceraldehyde 3-phosphate
Step 4 of 5: Alpha-enolase, gene ENO1, UniProt P19140, EC 4.2.1.11
  (2R)-2-phosphoglycerate <=> phosphoenolpyruvate + H2O [RHEA:10164]
  Cofactors: Mg(2+)
  Location: Cytoplasm
  Function: Enolase that catalyzes the conversion of 2-phosphoglycerate to phosphoenolpyruvate in glycolysis and the reverse reaction in gluconeogenesis. Also involved in various processes such as growth control, hypoxia tolerance and allergic responses. May also function in the intravascular and pericellular fibrinolytic system due to its ability to serve as a receptor and activator of plasminogen on the cell surface of several cell-types such as leukocytes and neurons. Stimulates immunoglobulin production (By similarity). Functions as a lens structural protein (PubMed:2462567).
